Organism: Homo sapiens

Complexes listed under this subunit:
[this subunit] x2 [PDB; PDB:7p4f, PDB:1s2y, PDB:2vz2, PDB:2v60, PDB:2c73, PDB:2xfu, PDB:2bk4, PDB:2c72]

Subunit: MAOB